Peptides
organism not stated, Comparative Toxicogenomics Database, MeSH D010455

Effects on cell and tissue processes:
- [Dinitrochlorobenzene binds to Peptides] which results in increased positive regulation of inflammatory response (PMID 28389280)
